Target: LXN
Organism: Homo sapiens
Identifier: Q9BS40
Protein name: Latexin

Regulation collected from pathway and interaction resources:
- KLF4 (Krueppel-like factor 4) represses transcription of LXN [TRRUST, DoRothEA confidence D; PMID 23364479]
- NANOG (Homeobox protein NANOG) represses transcription of LXN [TRRUST, DoRothEA confidence D; PMID 23364479]
- Binding partners, no direction known: ZKSCAN4 [HuRI, IntAct; PMID 25416956, 32296183]

Intercellular roles and location: ecm, extracellular, intracellular